maysin biosynthesis (MetaCyc pathway)

4 reactions in ModelSEED biochemistry, ordered through shared intermediates.

1. Luteolin + Glucosylated-Glucose-Acceptors <=> H+ + Orientin + Non-Glucosylated-Glucose-Acceptors
  RXN-9081.c, rxn25359; EC 2.4.1.-
2. Orientin + Rhamonsylated-Rhamonsyl-Acceptors <=> Isoorientin 2''-O-rhamnoside + Non-Rhamonsylated-Rhamnosyl-Acceptors
  RXN-9082.c, rxn25360; EC 2.4.1.-
3. Isoorientin 2''-O-rhamnoside <=> H2O + 2-(3,4-dihydroxyphenyl)-5,7-dihydroxy-6-[4-hydroxy-6-methyl-5-oxo-3-(3,4,5-trihydroxy-6-methyloxan-2-yl)oxyoxan-2-yl]chromen-4-one
  RXN-9085.c, rxn25363; dG'0 -13.2 +/- 0.5 kcal/mol (eQuilibrator)
4. UDP-glucose + Luteolin => UDP + 2 H+ + Orientin
  unnamed reaction, rxn45327

Classes: Flavone Biosynthesis; Flavonoid Biosynthesis; Phenylpropanoid Derivative Biosynthesis; Secondary Metabolite Biosynthesis